Reaction: hydroquinone O-beta-D-glucopyranoside (MNXM1371473) [side 1] = hydroquinone O-beta-D-glucopyranoside (MNXM1371473) [side 2]
Mass and charge balanced. Transport between compartments.
Compounds:
- hydroquinone O-beta-D-glucopyranoside (MNXM1371473; chebi:18305), C12H16O7, charge 0, SMILES OC[C@H]1O[C@@H](OC2=CC=C(O)C=C2)[C@H](O)[C@@H](O)[C@@H]1O

The same reaction in each source database:
- BiGG: Arbutin C12H16O7 [periplasm] = Arbutin C12H16O7 [extracellular]
- BiGG: Arbutin C12H16O7 [model boundary] = Arbutin C12H16O7 [extracellular]
- Rhea: hydroquinone O-beta-D-glucopyranoside(out) = hydroquinone O-beta-D-glucopyranoside(in)
- ModelSEED: Ursin [inside] = Ursin [outside]
- VMH: Arbutin [extracellular] => Arbutin [periplasm]

Names: Arbutin transport via diffusion (extracellular to periplasm); Arbutin exchange; arbutin transport via PEP:Pyr PTS (extracellular to periplasm); ARBTtex; arbutin transport via PEP:Pyr PTS

Source identifiers: BiGG ARBTtex, BiGG EX_arbt_e, Rhea 35023, ModelSEED rxn30248, VMH ARBTtex
MetaNetX MNXR167026
